Organism: Homo sapiens
Source: HGNC, mainclass

Members (15):
- BBS10, BBS12, CCT2, CCT3, CCT4, CCT5, CCT6A, CCT6B, CCT7, CCT8, CLPB, HSPD1, HSPE1, MKKS, TCP1

Category: Chaperonins